Candidate Homo sapiens genes, from OCR of the figure and alias matching: HADH, CHPT1, CD36, SLC22A5, ACADS, ACADM, CPT2, ECHS1, MTTP, SLC25A20, HADHA, ACADVL, ACAD9, SLC27A1

Caption: Schematic representation of the mitochondrial fatty acid beta-oxidation pathway. The pathway starts with the uptake of FAs and carnitine from the plasma compartment into the cell, followed by the transport of acyl-CoA esters into the mitochondria via the carnitine cycle and the actual stepwise degradation of acyl-CoAs via the beta-oxidation spiral with acetyl-CoA units as end product, which can either be converted into ketone bodies or combusted in the citric acid cycle to CO2 and H2O
Paper: The enzymology of mitochondrial fatty acid beta-oxidation and its application to follow-up analysis of positive neonatal screening results. Ronald J. A. Wanders, et al. J Inherit Metab Dis. 2010 Oct;33(5):479-494. PMC2946543, Fig. 1
Pathway figure: The mitochondrial fatty acid beta-oxidation pathway
